TRNA-queuosine biosynthesis in Shigella flexneri

Class: tRNA modification

Member: S-adenosylmethionine:tRNA ribosyltransferase-isomerase, gene queA (SF0342), UniProt P0A7G1, EC 2.4.99.17
  7-aminomethyl-7-carbaguanosine(34) in tRNA + S-adenosyl-L-methionine = epoxyqueuosine(34) in tRNA + adenine + L-methionine + 2 H(+) [RHEA:32155]
  Location: Cytoplasm
  Evidence for the pathway: by sequence model
Member: NADPH-dependent 7-cyano-7-deazaguanine reductase, gene queF (SF2807), UniProt Q83JW9, EC 1.7.1.13
  7-aminomethyl-7-carbaguanine + 2 NADP(+) = 7-cyano-7-carbaguanine + 2 NADPH + 3 H(+) [RHEA:13409]
  Location: Cytoplasm
  Evidence for the pathway: by sequence model
Member: Queuine tRNA-ribosyltransferase, gene tgt (SF0343), UniProt Q54177, EC 2.4.2.29
  7-aminomethyl-7-carbaguanine + guanosine(34) in tRNA = 7-aminomethyl-7-carbaguanosine(34) in tRNA + guanine [RHEA:24104]
  Cofactors: Zn(2+)
  Function: Important for virulence.
  Function: Catalyzes the base-exchange of a guanine (G) residue with the queuine precursor 7-aminomethyl-7-deazaguanine (PreQ1) at position 34 (anticodon wobble position) in tRNAs with GU(N) anticodons (tRNA-Asp, -Asn, -His and -Tyr). Catalysis occurs through a double-displacement mechanism. The nucleophile active site attacks the C1' of nucleotide 34 to detach the guanine base from the RNA, forming a covalent enzyme-RNA intermediate. The proton acceptor active site deprotonates the incoming PreQ1, allowing a nucleophilic attack on the C1' of the ribose to form the product. After dissociation, two additional enzymatic reactions on the tRNA convert PreQ1 to queuine (Q), resulting in the hypermodified nucleoside queuosine (7-(((4,5-cis-dihydroxy-2-cyclopenten-1-yl)amino)methyl)-7-deazaguanosine).
  Evidence for the pathway: by sequence model
